OST5, Ost5p (Saccharomyces cerevisiae S288c)
============================================

Lipid-related gene in the LIPID MAPS Proteome Database (LMP007401). Gene ID 852625. UniProt Q92316.

Synonyms: -
EC Number: 2.4.99.18
Catalytic Activity: Dolichyl diphosphooligosaccharide + [protein]- L-asparagine = dolichyl diphosphate + a glycoprotein with the oligosaccharide chain attached by N-beta-D-glycosyl linkage to a protein L-asparagine.
Function: Essential subunit of the N-oligosaccharyl transferase (OST) complex which catalyzes the transfer of a high mannose oligosaccharide from a lipid-linked oligosaccharide donor to an asparagine residue within an Asn-X-Ser/Thr consensus motif in nascent polypeptide chains. N-glycosylation occurs cotranslationally and the complex associates with the Sec61 complex at the channel-forming translocon complex that mediates protein translocation across the endoplasmic reticulum (ER). All subunits are required for a maximal enzyme activity.
Pathway: Protein modification; protein glycosylation.
Similarity: Belongs to the OST5 family
Similarity: Belongs to the OST5 family. {ECO:0000305}.
Subcellular Location: Endoplasmic reticulum membrane {ECO:0000250}; Multi-pass membrane protein .
Subcellular Location: Endoplasmic reticulum membrane {ECO:0000250}; Multi-pass membrane protein {ECO:0000250}.
Subunit: Component of the oligosaccharyltransferase (OST) complex, which appears to exist in two assemblies comprising OST1, OST2, OST4, OST5, STT3, SWP1, WPB1, and either OST3 or OST6. OST1 and OST5 probably form a subcomplex. Ma interact directly with OST1, OST2 and OST4. {ECO:0000269 PubMed:8175708, ECO:0000269 PubMed:9405463}.
KEGG pathways: Metabolic pathways; N-Glycan biosynthesis; N-glycosylation by oligosaccharyltransferase; Protein processing in endoplasmic reticulum; Various types of N-glycan biosynthesis
GO function: transferase activity (IEA)
GO process: protein N-linked glycosylation (IPI)
GO component: integral component of membrane (IEA); oligosaccharyltransferase complex (IPI)
Domains: OST5